# Phospho-[DNA-directed RNA polymerase]
KEGG compound C04395

## Reactions
ATP + [DNA-directed RNA polymerase] <=> ADP + Phospho-[DNA-directed RNA polymerase] (R04358, EC 2.7.11.23)

## Cross-references
PubChem: 7034
